Pathway figure: Pathway analysis in the ‘Vit C-induced Dormant Mtb’ and ‘Active Mtb’ models
Paper: Insights into the host response to ‘dormant’ Mycobacterium tuberculosis utilizing ‘Vitamin C-induced dormant Mtb’ THP-1 cell infection model. Kiran Kumari, et al. BMC Genomics. 2026;27(NA). PMC12931094, F4
Candidate Homo sapiens genes, from OCR of the figure and alias matching: GADD45A, ATR, FAS, APAF1, RRM2, SESN1, SESN3, TRAF1, CFLAR, BID, GADD45G, GADD45B, BIRC3, CASP6

Caption: Pathway analysis in the ‘Vit C-induced Dormant Mtb’ and ‘Active Mtb’ models. a p53 signaling, b Apoptosis, c Cell cycle, and d DNA replication pathway at 96 h. Salient features of the pathways and participating genes are represented. The two halves in each box represents gene expression (FC) in the ‘Active Mtb’ (Left-side) and ‘Vit C-induced Dormant Mtb’ (Right-side) models. Up-regulated, down-regulated and unregulated genes are indicated in red, green and grey color, respectively
